Organism: Komagataella pastoris (Yeast) (Pichia pastoris)

Member: Acyl-coenzyme A oxidase, gene POX1, UniProt Q9Y7B1, EC 1.3.3.6
  a 2,3-saturated acyl-CoA + O2 = a (2E)-enoyl-CoA + H2O2 [RHEA:38959]
  Cofactors: FAD
  Location: Peroxisome

Pathway: peroxisomal fatty acid beta-oxidation (lipid metabolism) in Komagataella pastoris (Yeast) (Pichia pastoris).
